Biosynthesis of sorgoleone
In vivo assembly of the sorgoleone biosynthetic pathway and its impact on agroinfiltrated leaves of Nicotiana benthamiana . Zhiqiang Pan, et al. New Phytol. 2021 Apr;230(2):683-697. PMC8048663, F1

Biosynthesis of sorgoleone. The enzymatic reactions starting from palmitoleoyl‐CoA are shown. Dihydrosorgoleone, the hydroquinone produced in vivo, undergoes auto‐oxidation once secreted into the soil to yield sorgoleone, a more stable benzoquinone. CYP71AM1, cytochrome P450; SbARS, alkylresorcinol synthase; SbDES, fatty acid desaturase; SbOMT, O‐methyltransferase.
